Nongenotropic Androgen signaling (part 2 of 3)
Source: NCI Pathway Interaction Database, through Pathway Commons. Organism: Homo sapiens.
The pairs below are inferred automatically from reactions and complexes. Any citations are for those, not for the pair itself.

Relations between its molecules:
IFNGR1 changes the state of CALM1, CALM2, CALM3 [PMID 1883394, 8125934, 9846481, 10677043, 11287959, 11972023 and 13 more]; CAMK2A [PMID 1883394, 8125934, 9846481, 10677043, 10777564, 11287959 and 16 more]; CSNK1A1, NFATC3 [PMID 1883394, 8125934, 9630228, 9846481, 10677043, 11287959 and 11 more]; FKBP1A [PMID 1715244, 1883394, 8125934, 9846481, 10677043, 11287959 and 11 more]; MAPK1, MAPK3 [PMID 1330321, 1883394, 7898932, 7992057, 8125934, 8223433 and 86 more]; NFATC2 [PMID 1883394, 8125934, 9846481, 10677043, 10788511, 11030334 and 14 more]; NOS3 [PMID 1883394, 8125934, 9846481, 10677043, 11287959, 11972023 and 11 more]; PPP3CB [PMID 1883394, 8125934, 9846481, 10677043, 11287959, 11972023 and 11 more]; PRKCA [PMID 1883394, 8125934, 8486706, 8903320, 9296496, 9398617 and 21 more]; PRKCB [PMID 1883394, 8125934, 8903320, 9296496, 9846481, 10327068 and 16 more]; PRKCD [PMID 1883394, 8125934, 9846481, 10677043, 11171046, 11287959 and 12 more]; PRKCG [PMID 1883394, 8125934, 9296496, 9846481, 10677043, 11287959 and 12 more]; PRRT2 [PMID 1883394, 8125934, 9846481, 10677043, 11287959, 11532940 and 11 more]; PTK2B [PMID 1883394, 8125934, 9846481, 10677043, 11287959, 11972023 and 12 more]; PTK2 [PMID 1883394, 8125934, 9846481, 10583594, 10677043, 11287959 and 11 more]; RASGRP2 [PMID 1883394, 8125934, 9846481, 10677043, 10918068, 11287959 and 12 more]; SPHK1 [PMID 1883394, 8125934, 9846481, 10463951, 10677043, 11287959 and 11 more].
ITK changes the state of ARFGAP1 [PMID 1708307, 8125934, 8316840, 8903320, 9115251, 9388229 and 14 more]; CALM1, CALM2, CALM3 [PMID 1708307, 8125934, 8316840, 8903320, 9115251, 9398617 and 16 more]; CHN2 [PMID 1708307, 8125934, 8316840, 8903320, 9115251, 9398617 and 14 more]; HRAS [PMID 1379346, 1708307, 7637786, 7684828, 7828890, 8125934 and 44 more]; KRAS [PMID 1708307, 8125934, 8316840, 8903320, 9115251, 9398617 and 16 more]; NFATC2 [PMID 1708307, 8125934, 8316840, 8903320, 9115251, 9398617 and 14 more]; NRAS [PMID 1379346, 1708307, 8125934, 8316840, 8903320, 9115251 and 24 more]; PRKCA [PMID 1708307, 7612269, 8034732, 8125934, 8316840, 8319594 and 28 more]; PRKCB [PMID 1708307, 7612269, 8034732, 8125934, 8316840, 8319594 and 22 more]; PRKCD [PMID 1708307, 7499357, 7612269, 7935392, 8034732, 8125934 and 36 more]; PRKCE [PMID 1708307, 7612269, 7737351, 8034732, 8125934, 8316840 and 27 more]; PRKCG [PMID 1708307, 8125934, 8316840, 8319594, 8903320, 9115251 and 16 more]; PRKCH [PMID 1708307, 8125934, 8316840, 8319594, 8903320, 9115251 and 14 more]; PRKCQ [PMID 1708307, 3919143, 7612269, 8034732, 8125934, 8316840 and 29 more]; PRRT2 [PMID 1708307, 8125934, 8316840, 8903320, 9115251, 9398617 and 15 more]; RASGRP1 [PMID 1708307, 7612269, 8034732, 8125934, 8316840, 8903320 and 23 more]; RASGRP2 [PMID 1708307, 7612269, 8034732, 8125934, 8316840, 8903320 and 23 more]; RRAS [PMID 1708307, 8125934, 8316840, 8903320, 9115251, 9228027 and 22 more]; TRPC3 [PMID 1708307, 7612269, 8034732, 8125934, 8316840, 8903320 and 21 more].
JAK1 changes the state of CALM1, CALM2, CALM3 [PMID 1883394, 8125934, 9846481, 10677043, 11287959, 11972023 and 13 more]; CAMK2A [PMID 1883394, 8125934, 9846481, 10677043, 10777564, 11287959 and 16 more]; CSNK1A1, NFATC3 [PMID 1883394, 8125934, 9630228, 9846481, 10677043, 11287959 and 11 more]; FKBP1A [PMID 1715244, 1883394, 8125934, 9846481, 10677043, 11287959 and 11 more]; MAPK1 [PMID 1330321, 1883394, 7898932, 7992057, 8125934, 8223433 and 87 more]; MAPK3 [PMID 1330321, 1883394, 7871433, 7898932, 7992057, 8125934 and 94 more]; NFATC2 [PMID 1883394, 8125934, 9846481, 10677043, 10788511, 11030334 and 14 more]; NOS3 [PMID 1883394, 8125934, 9846481, 10677043, 11287959, 11972023 and 11 more]; PPP3CB [PMID 1883394, 8125934, 9846481, 10677043, 11287959, 11972023 and 11 more]; PRKCA [PMID 1883394, 8125934, 8486706, 8903320, 9296496, 9398617 and 21 more]; PRKCB [PMID 1883394, 7737351, 8125934, 8903320, 9296496, 9846481 and 17 more]; PRKCD [PMID 1883394, 8125934, 9846481, 10677043, 11171046, 11287959 and 12 more]; PRKCG [PMID 1883394, 8125934, 9296496, 9846481, 10677043, 11287959 and 12 more]; PRRT2 [PMID 1883394, 8125934, 9846481, 10677043, 11287959, 11532940 and 11 more]; PTK2B [PMID 1883394, 8125934, 9846481, 10677043, 11287959, 11972023 and 12 more]; PTK2 [PMID 1883394, 8125934, 9846481, 10583594, 10677043, 11287959 and 11 more]; RASGRP2 [PMID 1883394, 8125934, 9846481, 10677043, 10918068, 11287959 and 12 more]; SPHK1 [PMID 1883394, 8125934, 9846481, 10463951, 10677043, 11287959 and 11 more].
JAK2 changes the state of CALM1, CALM2, CALM3 [PMID 1883394, 8125934, 9846481, 10677043, 11287959, 11972023 and 13 more]; CAMK2A [PMID 1883394, 8125934, 9846481, 10677043, 10777564, 11287959 and 16 more]; CSNK1A1, NFATC3 [PMID 1883394, 8125934, 9630228, 9846481, 10677043, 11287959 and 11 more]; FKBP1A [PMID 1715244, 1883394, 8125934, 9846481, 10677043, 11287959 and 11 more]; MAPK1 [PMID 1330321, 1883394, 7651428, 7898932, 7992057, 8125934 and 918 more]; MAPK3 [PMID 1330321, 1835084, 1883394, 7535768, 7651428, 7687743 and 1053 more]; NFATC2 [PMID 1883394, 8125934, 9846481, 10677043, 10788511, 11030334 and 14 more]; NOS3 [PMID 1883394, 8125934, 9846481, 10677043, 11287959, 11972023 and 11 more]; PIK3CA [PMID 1375946, 1381348, 1718989, 7499247, 7499365, 7508938 and 58 more]; PIK3R1 [PMID 1375946, 1381348, 1718989, 7499247, 7499365, 7508938 and 59 more]; PPP3CB [PMID 1883394, 8125934, 9846481, 10677043, 11287959, 11972023 and 11 more]; PRKCA [PMID 1883394, 7612269, 8034732, 8125934, 8486706, 8903320 and 27 more]; PRKCB [PMID 1883394, 7612269, 8034732, 8125934, 8903320, 9296496 and 22 more]; PRKCD [PMID 1883394, 7499357, 7612269, 8034732, 8125934, 8749392 and 28 more]; PRKCG [PMID 1883394, 8125934, 9296496, 9846481, 10677043, 11287959 and 12 more]; PRRT2 [PMID 1883394, 8125934, 9846481, 10677043, 11287959, 11532940 and 11 more]; PTK2B [PMID 1883394, 8125934, 9846481, 10677043, 11287959, 11972023 and 12 more]; PTK2 [PMID 1883394, 8125934, 9846481, 10583594, 10677043, 10753828 and 15 more]; RASGRP2 [PMID 1883394, 7612269, 8034732, 8125934, 9846481, 10677043 and 20 more]; SPHK1 [PMID 1883394, 8125934, 9846481, 10463951, 10677043, 11287959 and 11 more].
Each of KIRREL1, NPHS1, NPHS2 changes the state of ARFGAP1 [PMID 1708307, 8125934, 8316840, 8903320, 9115251, 9388229 and 14 more]; CALM1, CALM2, CALM3 [PMID 1708307, 8125934, 8316840, 8903320, 9115251, 9398617 and 16 more]; CHN2 [PMID 1708307, 8125934, 8316840, 8903320, 9115251, 9398617 and 14 more]; HRAS [PMID 1379346, 1708307, 7637786, 7684828, 7828890, 8125934 and 44 more]; KRAS [PMID 1708307, 8125934, 8316840, 8903320, 9115251, 9398617 and 16 more]; NFATC2 [PMID 1708307, 8125934, 8316840, 8903320, 9115251, 9398617 and 14 more]; NRAS [PMID 1379346, 1708307, 8125934, 8316840, 8903320, 9115251 and 24 more]; PRKCA [PMID 1708307, 8125934, 8316840, 8319594, 8486706, 8903320 and 22 more]; PRKCB, PRKCG [PMID 1708307, 8125934, 8316840, 8319594, 8903320, 9115251 and 16 more]; PRKCD [PMID 1708307, 7935392, 8125934, 8316840, 8319594, 8903320 and 20 more]; PRKCE [PMID 1708307, 7737351, 8125934, 8316840, 8319594, 8486706 and 20 more]; PRKCH [PMID 1708307, 8125934, 8316840, 8319594, 8903320, 9115251 and 14 more]; PRKCQ [PMID 1708307, 3919143, 8125934, 8316840, 8319594, 8903320 and 20 more]; PRRT2 [PMID 1708307, 8125934, 8316840, 8903320, 9115251, 9398617 and 15 more]; RASGRP1 [PMID 1708307, 8125934, 8316840, 8903320, 9115251, 9398617 and 15 more]; RASGRP2 [PMID 1708307, 8125934, 8316840, 8903320, 9115251, 9398617 and 15 more]; RRAS [PMID 1708307, 8125934, 8316840, 8903320, 9115251, 9228027 and 22 more]; TRPC3 [PMID 1708307, 8125934, 8316840, 8903320, 9115251, 9398617 and 14 more].
Each of KRAS, NRAS changes the state of RAF1 [PMID 1386920, 1639773, 1708096, 1990291, 1996324, 7758431 and 45 more].
LAT changes the state of ARFGAP1 [PMID 1708307, 8125934, 8316840, 8903320, 9115251, 9388229 and 15 more]; CALM1, CALM2, CALM3 [PMID 1708307, 8125934, 8316840, 8903320, 9115251, 9398617 and 17 more]; CHN2 [PMID 1708307, 8125934, 8316840, 8903320, 9115251, 9398617 and 15 more]; HRAS [PMID 1371879, 1377053, 1379346, 1549362, 1569084, 1652056 and 202 more]; KRAS [PMID 1371879, 1377053, 1569084, 1708307, 1721591, 1898771 and 118 more]; NFATC2 [PMID 1708307, 8125934, 8316840, 8903320, 9115251, 9398617 and 15 more]; NRAS [PMID 1371879, 1377053, 1379346, 1569084, 1708307, 1721591 and 126 more]; PRKCA [PMID 1708307, 7612269, 8034732, 8125934, 8316840, 8319594 and 29 more]; PRKCB [PMID 1708307, 7612269, 8034732, 8125934, 8316840, 8319594 and 23 more]; PRKCD [PMID 1708307, 7499357, 7612269, 7935392, 8034732, 8125934 and 37 more]; PRKCE [PMID 1708307, 7612269, 7737351, 8034732, 8125934, 8316840 and 28 more]; PRKCG [PMID 1708307, 8125934, 8316840, 8319594, 8903320, 9115251 and 17 more]; PRKCH [PMID 1708307, 8125934, 8316840, 8319594, 8903320, 9115251 and 15 more]; PRKCQ [PMID 1708307, 3919143, 7612269, 8034732, 8125934, 8316840 and 30 more]; PRRT2 [PMID 1708307, 8125934, 8316840, 8903320, 9115251, 9398617 and 16 more]; RASGRP1 [PMID 1708307, 7612269, 8034732, 8125934, 8316840, 8903320 and 24 more]; RASGRP2 [PMID 1708307, 7612269, 8034732, 8125934, 8316840, 8903320 and 24 more]; RRAS [PMID 1708307, 8125934, 8316840, 8903320, 9115251, 9228027 and 23 more]; TRPC3 [PMID 1708307, 7612269, 8034732, 8125934, 8316840, 8903320 and 22 more].
LCK changes the state of ARFGAP1 [PMID 1708307, 8125934, 8316840, 8903320, 9115251, 9388229 and 14 more]; CALM1, CALM2, CALM3 [PMID 1708307, 1883394, 8125934, 8316840, 8903320, 9115251 and 31 more]; CAMK2A [PMID 1883394, 8125934, 9846481, 10677043, 10777564, 11287959 and 16 more]; CHN2 [PMID 1708307, 8125934, 8316840, 8903320, 9115251, 9398617 and 17 more]; CSNK1A1, NFATC3 [PMID 1883394, 8125934, 9630228, 9846481, 10677043, 11287959 and 11 more]; FKBP1A [PMID 1715244, 1883394, 8125934, 9846481, 10677043, 11287959 and 11 more]; HRAS [PMID 1379346, 1460037, 1532814, 1549362, 1652056, 1708307 and 110 more]; KRAS [PMID 1460037, 1532814, 1708307, 8125934, 8316840, 8903320 and 21 more]; MAPK1 [PMID 1330321, 1883394, 7499846, 7898932, 7992057, 8125934 and 85 more]; MAPK3 [PMID 1330321, 1883394, 7898932, 7992057, 8125934, 8223433 and 84 more]; NFATC2 [PMID 1708307, 1883394, 8125934, 8316840, 8903320, 9115251 and 32 more]; NOS3 [PMID 1883394, 8125934, 9846481, 10677043, 11287959, 11972023 and 11 more]; NRAS [PMID 1379346, 1460037, 1532814, 1708307, 8125934, 8316840 and 29 more]; PPP3CB [PMID 1883394, 8125934, 9846481, 10677043, 11287959, 11972023 and 11 more]; PRKCA [PMID 1708307, 1883394, 8125934, 8316840, 8319594, 8486706 and 37 more]; PRKCB [PMID 1708307, 1883394, 7737351, 8125934, 8316840, 8319594 and 34 more]; PRKCD [PMID 1708307, 1883394, 7935392, 8125934, 8316840, 8319594 and 38 more]; PRKCE [PMID 1708307, 7737351, 8125934, 8316840, 8319594, 8486706 and 20 more]; PRKCG [PMID 1708307, 1883394, 8125934, 8316840, 8319594, 8903320 and 31 more]; PRKCH [PMID 1708307, 8125934, 8316840, 8319594, 8903320, 9115251 and 14 more]; PRKCQ [PMID 1708307, 3919143, 8125934, 8316840, 8319594, 8903320 and 24 more]; PRRT2 [PMID 1708307, 1883394, 8125934, 8316840, 8903320, 9115251 and 30 more]; PTK2B [PMID 1883394, 8125934, 9846481, 10677043, 11287959, 11972023 and 12 more]; PTK2 [PMID 1883394, 8125934, 9846481, 10446041, 10583594, 10677043 and 17 more]; RASGRP1 [PMID 1708307, 8125934, 8316840, 8903320, 9115251, 9398617 and 15 more]; RASGRP2 [PMID 1708307, 1883394, 8125934, 8316840, 8903320, 9115251 and 30 more]; RRAS [PMID 1708307, 7997267, 8125934, 8316840, 8903320, 9032297 and 26 more]; SPHK1 [PMID 1883394, 8125934, 9846481, 10463951, 10677043, 11287959 and 11 more]; TRPC3 [PMID 1708307, 8125934, 8316840, 8903320, 9115251, 9398617 and 14 more].
LCP2 changes the state of ARFGAP1 [PMID 1708307, 8125934, 8316840, 8903320, 9115251, 9388229 and 15 more]; CALM1, CALM2, CALM3 [PMID 1708307, 8125934, 8316840, 8903320, 9115251, 9398617 and 17 more]; CHN2 [PMID 1708307, 8125934, 8316840, 8903320, 9115251, 9398617 and 15 more]; HRAS [PMID 1379346, 1549362, 1652056, 1708307, 2116237, 2121370 and 106 more]; KRAS [PMID 1708307, 8125934, 8316840, 8903320, 9115251, 9398617 and 17 more]; NFATC2 [PMID 1708307, 8125934, 8316840, 8903320, 9115251, 9398617 and 15 more]; NRAS [PMID 1379346, 1708307, 8125934, 8316840, 8903320, 9115251 and 25 more]; PRKCA [PMID 1708307, 7612269, 8034732, 8125934, 8316840, 8319594 and 29 more]; PRKCB [PMID 1708307, 7612269, 8034732, 8125934, 8316840, 8319594 and 23 more]; PRKCD [PMID 1708307, 7499357, 7612269, 7935392, 8034732, 8125934 and 37 more]; PRKCE [PMID 1708307, 7612269, 7737351, 8034732, 8125934, 8316840 and 28 more]; PRKCG [PMID 1708307, 8125934, 8316840, 8319594, 8903320, 9115251 and 17 more]; PRKCH [PMID 1708307, 8125934, 8316840, 8319594, 8903320, 9115251 and 15 more]; PRKCQ [PMID 1708307, 3919143, 7612269, 8034732, 8125934, 8316840 and 30 more]; PRRT2 [PMID 1708307, 8125934, 8316840, 8903320, 9115251, 9398617 and 16 more]; RASGRP1 [PMID 1708307, 7612269, 8034732, 8125934, 8316840, 8903320 and 24 more]; RASGRP2 [PMID 1708307, 7612269, 8034732, 8125934, 8316840, 8903320 and 24 more]; RRAS [PMID 1708307, 8125934, 8316840, 8903320, 9115251, 9228027 and 23 more]; TRPC3 [PMID 1708307, 7612269, 8034732, 8125934, 8316840, 8903320 and 22 more].
LYN changes the state of ARFGAP1 [PMID 1319997, 1708307, 2558572, 3144974, 8125934, 8316840 and 21 more]; CALM1, CALM2, CALM3 [PMID 1319997, 1708307, 2558572, 3144974, 8125934, 8316840 and 23 more]; CHN2 [PMID 1319997, 1708307, 2558572, 3144974, 8125934, 8316840 and 21 more]; HRAS [PMID 1319997, 1371879, 1377053, 1379346, 1569084, 1708307 and 150 more]; KRAS [PMID 1319997, 1371879, 1377053, 1569084, 1708307, 1721591 and 130 more]; NFATC2 [PMID 1319997, 1708307, 2558572, 3144974, 8125934, 8316840 and 21 more]; NRAS [PMID 1319997, 1371879, 1377053, 1379346, 1569084, 1708307 and 134 more]; PRKCA [PMID 1319997, 1334462, 1708307, 2196173, 2558572, 3144974 and 38 more]; PRKCB [PMID 1319997, 1334462, 1708307, 2196173, 2558572, 3144974 and 32 more]; PRKCD [PMID 1319997, 1334462, 1708307, 2196173, 2558572, 3144974 and 47 more]; PRKCE [PMID 1319997, 1334462, 1708307, 2196173, 2558572, 3144974 and 37 more]; PRKCG [PMID 1319997, 1708307, 2558572, 3144974, 8125934, 8316840 and 23 more]; PRKCH [PMID 1319997, 1708307, 2558572, 3144974, 8125934, 8316840 and 21 more]; PRKCQ [PMID 1319997, 1334462, 1708307, 2196173, 2558572, 3144974 and 39 more]; PRRT2 [PMID 1319997, 1708307, 2558572, 3144974, 8125934, 8316840 and 22 more]; RASGRP1 [PMID 1319997, 1334462, 1708307, 2196173, 2558572, 3144974 and 33 more]; RASGRP2 [PMID 1319997, 1334462, 1708307, 2196173, 2558572, 3144974 and 33 more]; RRAS [PMID 1319997, 1708307, 2558572, 3144974, 8125934, 8316840 and 29 more]; TRPC3 [PMID 1319997, 1334462, 1708307, 2196173, 2558572, 3144974 and 31 more].
MAP2K1 changes the state of MAPK1 [PMID 1330321, 1381507, 3287375, 7559390, 7651428, 7898932 and 983 more]; MAPK3 [PMID 1330321, 1381507, 1835084, 3287375, 7535768, 7559390 and 1109 more].
MAP2K2 changes the state of MAPK1 [PMID 1330321, 1381507, 3287375, 7559390, 7651428, 7898932 and 154 more]; MAPK3 [PMID 1330321, 1381507, 1835084, 3287375, 7535768, 7559390 and 1099 more].
Each of ORAI1, TRPC3 changes the state of CALM1 [PMID 1309948, 1883394, 2457808, 2844759, 5961668, 6122609 and 83 more]; CALM2, CALM3 [PMID 1883394, 8125934, 9846481, 10677043, 11287959, 11972023 and 13 more]; CAMK2A [PMID 1883394, 8125934, 9846481, 10677043, 10777564, 11287959 and 16 more]; CSNK1A1 [PMID 1883394, 8125934, 9630228, 9846481, 10677043, 11287959 and 11 more]; FKBP1A [PMID 1715244, 1883394, 8125934, 9846481, 10677043, 11287959 and 11 more]; MAPK1, MAPK3 [PMID 1330321, 1883394, 7898932, 7992057, 8125934, 8223433 and 84 more]; NFATC2 [PMID 1309948, 1883394, 2457808, 2844759, 5961668, 6218823 and 74 more]; NFATC3 [PMID 1309948, 1883394, 2457808, 2844759, 5961668, 6218823 and 71 more]; NOS3 [PMID 1883394, 8125934, 9846481, 10677043, 11287959, 11972023 and 11 more]; PPP3CB [PMID 1309948, 1883394, 2457808, 2844759, 5961668, 6218823 and 75 more]; PRKCA [PMID 1309948, 1883394, 2457808, 2844759, 5961668, 6218823 and 82 more]; PRKCB [PMID 1309948, 1883394, 2457808, 2844759, 5961668, 6218823 and 76 more]; PRKCD [PMID 1309948, 1883394, 2457808, 2844759, 5961668, 6218823 and 68 more]; PRKCG [PMID 1883394, 8125934, 9296496, 9846481, 10677043, 11287959 and 12 more]; PRRT2 [PMID 1883394, 8125934, 9846481, 10677043, 11287959, 11532940 and 11 more]; PTK2B [PMID 1883394, 8125934, 9846481, 10677043, 11287959, 11972023 and 12 more]; PTK2 [PMID 1883394, 8125934, 9846481, 10583594, 10677043, 11287959 and 11 more]; RASGRP2 [PMID 1309948, 1883394, 2457808, 2844759, 5961668, 6218823 and 73 more]; SPHK1 [PMID 1883394, 8125934, 9846481, 10463951, 10677043, 11287959 and 11 more].
PDGFB changes the state of ARFGAP1 [PMID 1708307, 8125934, 8316840, 8903320, 9115251, 9388229 and 14 more]; CALM1 [PMID 1708307, 8125934, 8316840, 8903320, 9115251, 9398617 and 19 more]; CALM2, CALM3 [PMID 1708307, 8125934, 8316840, 8903320, 9115251, 9398617 and 16 more]; CHN2 [PMID 1708307, 8125934, 8316840, 8903320, 9115251, 9398617 and 14 more]; HRAS [PMID 1371879, 1377053, 1379346, 1549362, 1569084, 1652056 and 212 more]; KRAS [PMID 1371879, 1377053, 1569084, 1708307, 1721591, 1898771 and 128 more]; NFATC2 [PMID 1708307, 8125934, 8316840, 8903320, 9115251, 9398617 and 14 more]; NRAS [PMID 1371879, 1377053, 1379346, 1569084, 1708307, 1721591 and 136 more]; PRKCA [PMID 1708307, 8125934, 8316840, 8319594, 8486706, 8903320 and 22 more]; PRKCB, PRKCG [PMID 1708307, 8125934, 8316840, 8319594, 8903320, 9115251 and 16 more]; PRKCD [PMID 1708307, 7935392, 8125934, 8316840, 8319594, 8903320 and 20 more]; PRKCE [PMID 1708307, 7737351, 8125934, 8316840, 8319594, 8486706 and 20 more]; PRKCH [PMID 1708307, 8125934, 8316840, 8319594, 8903320, 9115251 and 14 more]; PRKCQ [PMID 1708307, 3919143, 8125934, 8316840, 8319594, 8903320 and 20 more]; PRRT2 [PMID 1708307, 8125934, 8316840, 8903320, 9115251, 9398617 and 15 more]; RASGRP1 [PMID 1708307, 8125934, 8316840, 8903320, 9115251, 9398617 and 15 more]; RASGRP2 [PMID 1708307, 8125934, 8316840, 8903320, 9115251, 9398617 and 15 more]; RRAS [PMID 1708307, 8125934, 8316840, 8903320, 9115251, 9228027 and 22 more]; TRPC3 [PMID 1708307, 8125934, 8316840, 8903320, 9115251, 9398617 and 14 more].
PDGFRB changes the state of ARFGAP1 [PMID 1708307, 8125934, 8316840, 8903320, 9115251, 9388229 and 14 more]; CALM1, CALM2, CALM3 [PMID 1708307, 8125934, 8316840, 8903320, 9115251, 9398617 and 16 more]; CHN2 [PMID 1708307, 8125934, 8316840, 8903320, 9115251, 9398617 and 14 more]; HRAS [PMID 1371879, 1377053, 1379346, 1549362, 1569084, 1652056 and 214 more]; KRAS [PMID 1371879, 1377053, 1569084, 1708307, 1721591, 1898771 and 128 more]; NFATC2 [PMID 1708307, 8125934, 8316840, 8903320, 9115251, 9398617 and 14 more]; NRAS [PMID 1371879, 1377053, 1379346, 1569084, 1708307, 1721591 and 136 more]; PRKCA [PMID 1708307, 8125934, 8316840, 8319594, 8486706, 8903320 and 22 more]; PRKCB, PRKCG [PMID 1708307, 8125934, 8316840, 8319594, 8903320, 9115251 and 16 more]; PRKCD [PMID 1708307, 7935392, 8125934, 8316840, 8319594, 8903320 and 20 more]; PRKCE [PMID 1708307, 7737351, 8125934, 8316840, 8319594, 8486706 and 20 more]; PRKCH [PMID 1708307, 8125934, 8316840, 8319594, 8903320, 9115251 and 14 more]; PRKCQ [PMID 1708307, 3919143, 8125934, 8316840, 8319594, 8903320 and 20 more]; PRRT2 [PMID 1708307, 8125934, 8316840, 8903320, 9115251, 9398617 and 15 more]; RASGRP1 [PMID 1708307, 8125934, 8316840, 8903320, 9115251, 9398617 and 15 more]; RASGRP2 [PMID 1708307, 8125934, 8316840, 8903320, 9115251, 9398617 and 15 more]; RRAS [PMID 1708307, 8125934, 8316840, 8903320, 9115251, 9228027 and 22 more]; TRPC3 [PMID 1708307, 8125934, 8316840, 8903320, 9115251, 9398617 and 14 more].
PELP1 changes the state of HRAS [PMID 1379346, 1549362, 1652056, 2116237, 2121370, 2833817 and 84 more].
PIK3CA changes the state of CDC42 [PMID 12554777, 17056591]; RAC1 [PMID 1374684, 1381348, 1652056, 2466336, 2833705, 7543144 and 277 more].
PIK3R1 changes the state of CDC42 [PMID 7479768, 7673236, 8021274, 8537347, 8649427, 9268338 and 61 more]; RAC1 [PMID 1372019, 1374684, 1381348, 1652056, 2466336, 2833705 and 351 more].
Each of PLCB1, PLCB2, PLCB3 changes the state of ARFGAP1 [PMID 1319997, 1708307, 2558572, 3144974, 8125934, 8316840 and 21 more]; CALM1, CALM2, CALM3 [PMID 1319997, 1708307, 2558572, 3144974, 8125934, 8316840 and 23 more]; CHN2 [PMID 1319997, 1708307, 2558572, 3144974, 8125934, 8316840 and 21 more]; HRAS [PMID 1319997, 1379346, 1708307, 2558572, 3144974, 7637786 and 51 more]; KRAS [PMID 1319997, 1708307, 2558572, 3144974, 8125934, 8316840 and 23 more]; NFATC2 [PMID 1319997, 1708307, 2558572, 3144974, 8125934, 8316840 and 21 more]; NRAS [PMID 1319997, 1379346, 1708307, 2558572, 3144974, 8125934 and 31 more]; PRKCA [PMID 1319997, 1333955, 1374290, 1376928, 1599430, 1644792 and 68 more]; PRKCB [PMID 1319997, 1333955, 1374290, 1376928, 1599430, 1644792 and 60 more]; PRKCD [PMID 1319997, 1333955, 1374290, 1376928, 1599430, 1644792 and 69 more]; PRKCE [PMID 1319997, 1333955, 1374290, 1376928, 1599430, 1644792 and 60 more]; PRKCG [PMID 1319997, 1333955, 1374290, 1376928, 1599430, 1644792 and 51 more]; PRKCH [PMID 1319997, 1333955, 1374290, 1376928, 1599430, 1644792 and 48 more]; PRKCQ [PMID 1319997, 1333955, 1374290, 1376928, 1599430, 1644792 and 62 more]; PRRT2 [PMID 1319997, 1708307, 2558572, 3144974, 8125934, 8316840 and 22 more]; RASGRP1 [PMID 1319997, 1333955, 1374290, 1376928, 1599430, 1644792 and 63 more]; RASGRP2 [PMID 1319997, 1333955, 1374290, 1376928, 1599430, 1644792 and 57 more]; RRAS [PMID 1319997, 1708307, 2558572, 3144974, 8125934, 8316840 and 29 more]; TRPC3 [PMID 1319997, 1333955, 1374290, 1376928, 1599430, 1644792 and 58 more].